Organism: Helicobacter pylori (strain J99 / ATCC 700824) (Campylobacter pylori J99)

Member: 2-dehydro-3-deoxyphosphooctonate aldolase, gene kdsA (jhp_0003), UniProt Q9ZN55, EC 2.5.1.55
  D-arabinose 5-phosphate + phosphoenolpyruvate + H2O = 3-deoxy-alpha-D-manno-2-octulosonate-8-phosphate + phosphate [RHEA:14053]
  Location: Cytoplasm
Member: 3-deoxy-manno-octulosonate cytidylyltransferase, gene kdsB (jhp_0215), UniProt Q9ZMK4, EC 2.7.7.38
  3-deoxy-alpha-D-manno-oct-2-ulosonate + CTP = CMP-3-deoxy-beta-D-manno-octulosonate + diphosphate [RHEA:23448]
  Location: Cytoplasm
  Evidence for the pathway: by sequence model

Pathway: lipopolysaccharide biosynthesis (bacterial outer membrane biogenesis) in Helicobacter pylori (strain J99 / ATCC 700824) (Campylobacter pylori J99).
